acyl-homoserine-lactone synthase
Rhea reaction RHEA:10096

Enzyme classification: EC 2.3.1.184, acyl-homoserine-lactone synthase
Equation: a fatty acyl-[ACP] + S-adenosyl-L-methionine = an N-acyl-L-homoserine lactone + S-methyl-5'-thioadenosine + holo-[ACP] + H(+)
Left side:
- a fatty acyl-[ACP]: GENERIC:14125; reactive part O-(S-fatty acylpantetheine-4'-phosphoryl)-L-serine residue (CHEBI:138651)
- S-adenosyl-L-methionine [S-adenosyl-L-methionine zwitterion]: CHEBI:59789; formula C15H23N6O5S, charge 1; SMILES C[S+](CC[C@H]([NH3+])C(=O)[O-])C[C@H]1O[C@@H](n2cnc3c(N)ncnc32)[C@H](O)[C@@H]1O
Right side:
- an N-acyl-L-homoserine lactone [N-acyl-L-homoserine lactone]: CHEBI:55474; formula C5H6NO3R, charge 0; SMILES *C(=O)N[C@H]1CCOC1=O
- S-methyl-5'-thioadenosine [5'-S-methyl-5'-thioadenosine]: CHEBI:17509; formula C11H15N5O3S, charge 0; SMILES CSC[C@H]1O[C@@H](n2cnc3c(N)ncnc32)[C@H](O)[C@@H]1O
- holo-[ACP]: GENERIC:9685; reactive part O-(pantetheine-4'-phosphoryl)-L-serine residue (CHEBI:64479)
- H(+) [hydron]: CHEBI:15378; formula H, charge 1; SMILES [H+]
Reaction SMILES (left to right): *N[C@@H](COP(=O)([O-])OCC(C)(C)[C@@H](O)C(=O)NCCC(=O)NCCSC(*)=O)C(*)=O.C[S+](CC[C@H]([NH3+])C(=O)[O-])C[C@H]1O[C@@H](N2C=NC3=C2N=CN=C3N)[C@H](O)[C@@H]1O>>*C(=O)N[C@H]1CCOC1=O.CSC[C@H]1O[C@@H](N2C=NC3=C2N=CN=C3N)[C@H](O)[C@@H]1O.*N[C@@H](COP(=O)([O-])OCC(C)(C)[C@@H](O)C(=O)NCCC(=O)NCCS)C(*)=O.[H+]
Status: approved, chemically balanced.
Gene Ontology function: GO:0061579 N-acyl homoserine lactone synthase activity
Cross-references: MetaCyc 2.3.1.184-RXN; KEGG R08940

Enzymes curated in Swiss-Prot (32 proteins, 30 organisms):
- Acinetobacter baumannii: abaI, Acyl-homoserine-lactone synthase (B0FLN1; experimental; PMID:18281398)
- Acinetobacter nosocomialis: anoI, Acyl-homoserine-lactone synthase (A0A0A7XNA3; by similarity)
- Aeromonas hydrophila: ahyI, Acyl-homoserine-lactone synthase (Q44058)
- Aeromonas salmonicida: asaI, Acyl-homoserine-lactone synthase (P70774)
- Agrobacterium fabrum (strain C58 / ATCC 33970) (Agrobacterium tumefaciens (strain C58)): traI, Acyl-homoserine-lactone synthase (P33907)
- Agrobacterium tumefaciens: traI, Acyl-homoserine-lactone synthase (P33904)
- Aliivibrio fischeri (Vibrio fischeri): luxI, Acyl-homoserine-lactone synthase (P12747)
- Aliivibrio fischeri (strain ATCC 700601 / ES114) (Vibrio fischeri): luxI, Acyl-homoserine-lactone synthase (P35328)
- Dickeya chrysanthemi (Pectobacterium chrysanthemi) (Erwinia chrysanthemi): echI, Acyl-homoserine-lactone synthase (Q46968)
- Dickeya dadantii (strain 3937) (Erwinia chrysanthemi (strain 3937)): expI, Acyl-homoserine-lactone synthase (Q47187)
- Enterobacter agglomerans (Erwinia herbicola) (Pantoea agglomerans): eagI, Acyl-homoserine-lactone synthase (P33881)
- Pantoea stewartii subsp. stewartii (Erwinia stewartii): esaI, Acyl-homoserine-lactone synthase (P54656)
- Pectobacterium carotovorum subsp. carotovorum (Erwinia carotovora subsp. carotovora): carI, Acyl-homoserine-lactone synthase (P33880)
- Pectobacterium parmentieri: expI, Acyl-homoserine-lactone synthase (P33882)
- Pseudomonas aeruginosa (strain ATCC 15692 / DSM 22644 / CIP 104116 / JCM 14847 / LMG 12228 / 1C / PRS 101 / PAO1): lasI, Acyl-homoserine-lactone synthase (P33883); rhlI, Acyl-homoserine-lactone synthase (P54291)
- Pseudomonas amygdali pv. tabaci (Pseudomonas syringae pv. tabaci): psyI, Acyl-homoserine-lactone synthase (P52990)
- Pseudomonas chlororaphis (Pseudomonas aureofaciens): phzI, Acyl-homoserine-lactone synthase (Q51522)
- Pseudomonas fluorescens: phzI, Acyl-homoserine-lactone synthase (Q51785)
- Ralstonia nicotianae (strain ATCC BAA-1114 / GMI1000) (Ralstonia solanacearum): solI, Acyl-homoserine-lactone synthase (P58584)
- Ralstonia solanacearum (Pseudomonas solanacearum): solI, Acyl-homoserine-lactone synthase (O30920)
- Rhizobium etli: raiI, Acyl-homoserine-lactone synthase (O54451)
- Serratia liquefaciens: swrI, Acyl-homoserine-lactone synthase (P52989)
- Sinorhizobium fredii (strain NBRC 101917 / NGR234): traI, Probable acyl-homoserine-lactone synthase (P55394)
- Vibrio anguillarum (Listonella anguillarum): vanI, Acyl-homoserine-lactone synthase (P74945); vanM, Acyl-homoserine-lactone synthase VanM (Q9FDA3)
- Vibrio atlanticus (strain LGP32) (Vibrio splendidus (strain Mel32)): luxM, Acyl-homoserine-lactone synthase LuxM (B7VQM9)
- Vibrio campbellii (strain ATCC BAA-1116): luxM, Acyl-homoserine-lactone synthase LuxM (A7MRY3)
- Vibrio harveyi (Beneckea harveyi): luxM, Acyl-homoserine-lactone synthase LuxM (P54298)
- Vibrio parahaemolyticus serotype O3:K6 (strain RIMD 2210633): opaM, Acyl-homoserine-lactone synthase OpaM (Q87NA8)
- Yersinia enterocolitica: yenI, Acyl-homoserine-lactone synthase (P52988)
- Yersinia ruckeri: yukI, Acyl-homoserine-lactone synthase (O87970)

Literature: PMID:12736370, PMID:10200267, PMID:15466564, PMID:10482519, PMID:8790360, PMID:15306017, PMID:11717525, PMID:16385066, PMID:15723540, PMID:18281398
